CDCA8 (Homo sapiens): relations recorded in Comparative Toxicogenomics Database
This database curates links between chemicals and genes. Its gene-to-gene pairs are inferred by rule, often only because both genes are linked to the same chemical, so the cited papers may not show a direct effect.

CDCA8 has its expression controlled by IFNA1 [PMID 20370541]; IFNA13 [PMID 20370541].
CDCA8 has its state changed by AQP7 [PMID 11972053, 32406909]; AQP9 [PMID 11972053, 19341753, 32406909]; AS3MT [PMID 28537708, 32406909]; CTSL [PMID 23968587, 32406909]; GSTO1 [PMID 16930657, 32406909]; PNP [PMID 12928150, 19248796, 32406909]; SLCO1B1 [PMID 16479312, 32406909].
CDCA8 is affected by 1,1,1-Trichloro-2-(o-chlorophenyl)-2-(p-chlorophenyl)ethane [PMID 18204070]; 17beta-estradiol [PMID 19167446, 25210133]; 2,2',4,4'-Tetrabromodiphenyl ether [PMID 27291303, 31173147]; 2-palmitoylglycerol [PMID 37199045]; 5-fluorouracil [PMID 17374387]; Dasatinib [PMID 20579391]; Enterolactone [PMID 19167446]; FR900359 [PMID 37730182]; N(alpha)-methyl-L-tryptophan [PMID 31054353]; N-Nitrosopyrrolidine [PMID 32234424]; N-methyl-4-phenylpyridinium [PMID 24810058]; Resveratrol [PMID 19167446]; Zinc deficiency [PMID 22171008]; aflatoxin B1 [PMID 27153756, 32234424]; all-trans-retinoic acid [PMID 23724009, 33167477]; antimycin A [PMID 33512557]; arsenite(3-) [PMID 32406909]; atrazine [PMID 22378314, 31315571]; azathioprine [PMID 22623647]; benzo[a]pyrene [PMID 15034205, 19770486, 20064835, 20504355, 22228805]; benzo[a]pyrene diol epoxide I [PMID 19150397, 20382639]; bis(2-chloroethyl) sulfide [PMID 25102026]; bisphenol A [PMID 19490990, 21786754, 23142537, 25181051, 29275510, 30816183 and 4 more]; cadmium atom [PMID 21120746]; cadmium dichloride [PMID 26472689].
CDCA8 is affected by calcitriol [PMID 21592394]; carbamazepine [PMID 25979313]; choline [PMID 17616785]; cisplatin [PMID 21858171]; cobalt dichloride [PMID 19320972, 19376846]; copper(II) sulfate [PMID 19549813]; coumestrol [PMID 19167446]; cyclosporin A [PMID 19159671, 21632981]; cytarabine [PMID 17374387]; diallyl trisulfide [PMID 34995734]; diazinon [PMID 22964155]; doxorubicin [PMID 30031762]; folic acid [PMID 24657277]; hydroxyurea [PMID 17374387]; lead(0) [PMID 28903495]; leflunomide [PMID 28988120]; methamphetamine [PMID 25290377]; methotrexate [PMID 24657277]; mocetinostat [PMID 26378038]; nickel atom [PMID 25583101]; niclosamide [PMID 28284560]; palbociclib [PMID 22869556]; paracetamol [PMID 22230336]; perfluorooctanoic acid [PMID 36326898]; piroxicam [PMID 21858171].
CDCA8 is affected by propanal [PMID 26079696]; rotenone [PMID 33512557]; silicon dioxide [PMID 25351596, 29341224]; sodium arsenite [PMID 17998272, 20371982, 29301061, 34032870]; sunitinib [PMID 31533062]; testosterone [PMID 21592394]; tunicamycin [PMID 17127020, 22378314]; urethane [PMID 28818685]; valproic acid [PMID 29154799]; zidovudine [PMID 20370541]; zoledronic acid [PMID 24714768].
CDCA8 is in a complex with G3BP1.